MMP8
Class: enzyme
Family: M10: Matrix metallopeptidase
Genes: human MMP8; mouse Mmp8; rat Mmp8

Ligands:
Approved drug: doxycycline (inhibitor, inhibition; pIC50 4.6; human; PMID 7781360)
CGS-27023A (inhibitor, inhibition; pIC50 8.1; human; PMID 21514700)
MMP13 tracer  [18F]5j (inhibitor, inhibition; pIC50 5.9; human; PMID 37158732)
ONO-4817 (inhibitor, inhibition; pKi 9.0; human; PMID 10858013)
SL422 (inhibitor, inhibition; pKi 9.3; human; PMID 11472217)
TP0556351 (inhibitor, inhibition; pIC50 5.4; human; PMID 35687819)
ilomastat (inhibitor, inhibition, non-selective; pIC50 9.0; human; PMID 35687819)
marimastat (inhibitor, inhibition, non-selective; pIC50 8.9; human; PMID 37158732)